Pathway: glycine biosynthesis
Organism: Salmonella agona (strain SL483)

Class: Amino-acid biosynthesis

Sub-pathway: glycine from L-serine
Step 1 of 1: Serine hydroxymethyltransferase, gene glyA (SeAg_B2710), UniProt B5F1D2, EC 2.1.2.1
  (6R)-5,10-methylene-5,6,7,8-tetrahydrofolate + glycine + H2O = (6S)-5,6,7,8-tetrahydrofolate + L-serine [RHEA:15481]
  Cofactors: pyridoxal 5'-phosphate
  Location: Cytoplasm
  Evidence for the pathway: by sequence model
